Ghrh (MGI:MGI:95709)
GO-CAM causal activity model. Organism: Mus musculus.

Annotated activities:
- Ghrh acts causally upstream of or within growth hormone secretion [direct assay: PMID 15070777]
- Ghrh acts causally upstream of or within positive regulation of hormone secretion [mutant phenotype: PMID 15985453, PMID 9348175]
- Ghrh acts causally upstream of or within growth hormone secretion (occurs in serum) [mutant phenotype: PMID 15985453]
- Ghrh acts causally upstream of or within positive regulation of growth hormone secretion [sequence orthology: GO_REF:0000008]
- Ghrh acts causally upstream of or within adenylate cyclase-activating G protein-coupled receptor signaling pathway [genetic interaction: PMID 8391647]
- Ghrh acts causally upstream of or within response to food [direct assay: PMID 16513828]
- Ghrh acts causally upstream of or within adenohypophysis development (results in development of adenohypophysis pars anterior) [mutant phenotype: PMID 15985453]
- Ghrh acts causally upstream of or within positive regulation of multicellular organism growth [mutant phenotype: PMID 15985453]
- Ghrh has protein binding; input Ghrhr [physical interaction: PMID 10537133]
Other statements:
- Ghrh (located in extracellular region (part of hypothalamus; adjacent to neuron)) [direct assay: PMID 7912976]
- Ghrh (located in extracellular region (part of placenta)) [direct assay: PMID 7980597]
- Ghrh (located in extracellular region) [direct assay: PMID 7867561]
- Ghrh (located in terminal bouton (part of neuron; part of median eminence)) [direct assay: PMID 7694848]